# reserpine
Type: synthetic organic, approved drug

Targets:
1. Vesicular monoamine transporter 1 [SLC18A1] (inhibitor, inhibition, non-selective; pKi 7.5; human; PMID 8643547)
2. Vesicular monoamine transporter 2 [SLC18A2] (inhibitor, inhibition, non-selective; pKi 7.9; human; PMID 8643547)